Chang2011_MetabolicNetworkReconstruction_ChlamydomonasReinhardtii (BioModels MODEL1106200000): Fatty acid elongation in mitochondria
Organism: Chlamydomonas reinhardtii
24 reactions and 7 genes.

- Acetyl-CoA + Butanoyl-CoA -> 3-Oxohexanoyl-CoA + CoA in the mitochondria. acetyl-CoA C-acyltransferase (C6:0) (EC 2.3.1.16, 2.3.1.9), encoded by CRv4_Au5.s17.g7516.t1.
- 3-Oxohexanoyl-CoA + H+ + NADH <-> (S)-3-Hydroxyhexanoyl-CoA + NAD+ in the mitochondria. 3-hydroxyacyl-CoA dehydrogenase (C6:0) (EC 1.1.1.211, 1.1.1.35), encoded by CRv4_Au5.s16.g6952.t1 or CRv4_Au5.s17.g7577.t1 or CRv4_Au5.s6.g13556.t1 or CRv4_Au5.s6.g13557.t1.
- (S)-3-Hydroxyhexanoyl-CoA <-> H2O + trans-Hex-2-enoyl-CoA in the mitochondria. enoyl-CoA hydratase (C6:0) (EC 4.2.1.17, 4.2.1.74), encoded by CRv4_Au5.s10.g896.t1.
- H+ + trans-Hex-2-enoyl-CoA + NADPH -> Hexanoyl-CoA (n-C6:0CoA) + NADP+ in the mitochondria. trans-2-enoyl-CoA reductase (NADPH) (C6:0) (EC 1.3.1.8), encoded by CRv4_Au5.s14.g5362.t1.
- Acetyl-CoA + Hexanoyl-CoA (n-C6:0CoA) -> 3-Oxooctanoyl-CoA + CoA in the mitochondria. acetyl-CoA C-acyltransferase (C8:0) (EC 2.3.1.9), encoded by CRv4_Au5.s17.g7516.t1.
- 3-Oxooctanoyl-CoA + H+ + NADH <-> (S)-3-Hydroxyoctanoyl-CoA + NAD+ in the mitochondria. 3-hydroxyacyl-CoA dehydrogenase (C8:0) (EC 1.1.1.211, 1.1.1.35), encoded by CRv4_Au5.s16.g6952.t1 or CRv4_Au5.s17.g7577.t1 or CRv4_Au5.s6.g13556.t1 or CRv4_Au5.s6.g13557.t1.
- (S)-3-Hydroxyoctanoyl-CoA <-> H2O + trans-Oct-2-enoyl-CoA in the mitochondria. enoyl-CoA hydratase (C8:0) (EC 4.2.1.17, 4.2.1.74), encoded by CRv4_Au5.s10.g896.t1.
- H+ + NADPH + trans-Oct-2-enoyl-CoA -> NADP+ + Octanoyl-CoA (n-C8:0CoA) in the mitochondria. trans-2-enoyl-CoA reductase (NADPH) (C8:0) (EC 1.3.1.38, 1.3.1.8), encoded by CRv4_Au5.s14.g5362.t1.
- Acetyl-CoA + Octanoyl-CoA (n-C8:0CoA) -> 3-Oxodecanoyl-CoA + CoA in the mitochondria. acetyl-CoA C-acyltransferase (C10:0) (EC 2.3.1.16, 2.3.1.9), encoded by CRv4_Au5.s17.g7516.t1.
- 3-Oxodecanoyl-CoA + H+ + NADH <-> (S)-3-Hydroxydecanoyl-CoA + NAD+ in the mitochondria. 3-hydroxyacyl-CoA dehydrogenase (C10:0) (EC 1.1.1.211, 1.1.1.35), encoded by CRv4_Au5.s16.g6952.t1 or CRv4_Au5.s17.g7577.t1 or CRv4_Au5.s6.g13556.t1 or CRv4_Au5.s6.g13557.t1.
- (S)-3-Hydroxydecanoyl-CoA <-> trans-Dec-2-enoyl-CoA + H2O in the mitochondria. enoyl-CoA hydratase (C10:0) (EC 4.2.1.17, 4.2.1.74), encoded by CRv4_Au5.s10.g896.t1.
- trans-Dec-2-enoyl-CoA + H+ + NADPH -> Decanoyl-CoA (n-C10:0CoA) + NADP+ in the mitochondria. trans-2-enoyl-CoA reductase (NADPH) (C10:0) (EC 1.3.1.8), encoded by CRv4_Au5.s14.g5362.t1.
- Acetyl-CoA + Decanoyl-CoA (n-C10:0CoA) -> 3-Oxododecanoyl-CoA + CoA in the mitochondria. acetyl-CoA C-acyltransferase (C12:0) (EC 2.3.1.9), encoded by CRv4_Au5.s17.g7516.t1.
- 3-Oxododecanoyl-CoA + H+ + NADH <-> (S)-3-Hydroxydodecanoyl-CoA + NAD+ in the mitochondria. 3-hydroxyacyl-CoA dehydrogenase (C12:0) (EC 1.1.1.211, 1.1.1.35), encoded by CRv4_Au5.s16.g6952.t1 or CRv4_Au5.s17.g7577.t1 or CRv4_Au5.s6.g13556.t1 or CRv4_Au5.s6.g13557.t1.
- (S)-3-Hydroxydodecanoyl-CoA <-> trans-Dodec-2-enoyl-CoA + H2O in the mitochondria. enoyl-CoA hydratase (C12:0) (EC 4.2.1.17, 4.2.1.74), encoded by CRv4_Au5.s10.g896.t1.
- trans-Dodec-2-enoyl-CoA + H+ + NADPH -> Dodecanoyl-CoA (n-C12:0CoA) + NADP+ in the mitochondria. trans-2-enoyl-CoA reductase (NADPH) (C12:0) (EC 1.3.1.38, 1.3.1.8), encoded by CRv4_Au5.s14.g5362.t1.
- Acetyl-CoA + Dodecanoyl-CoA (n-C12:0CoA) -> 3-Oxotetradecanoyl-CoA + CoA in the mitochondria. acetyl-CoA C-acyltransferase (C14:0) (EC 2.3.1.16, 2.3.1.9), encoded by CRv4_Au5.s17.g7516.t1.
- 3-Oxotetradecanoyl-CoA + H+ + NADH <-> (S)-3-Hydroxytetradecanoyl-CoA + NAD+ in the mitochondria. 3-hydroxyacyl-CoA dehydrogenase (C14:0) (EC 1.1.1.211, 1.1.1.35), encoded by CRv4_Au5.s16.g6952.t1 or CRv4_Au5.s17.g7577.t1 or CRv4_Au5.s6.g13556.t1 or CRv4_Au5.s6.g13557.t1.
- (S)-3-Hydroxytetradecanoyl-CoA <-> H2O + trans-Tetradec-2-enoyl-CoA in the mitochondria. enoyl-CoA hydratase (C14:0) (EC 4.2.1.17, 4.2.1.74), encoded by CRv4_Au5.s10.g896.t1.
- H+ + NADPH + trans-Tetradec-2-enoyl-CoA -> NADP+ + Tetradecanoyl-CoA (n-C14:0CoA) in the mitochondria. trans-2-enoyl-CoA reductase (NADPH) (C14:0) (EC 1.3.1.38, 1.3.1.8), encoded by CRv4_Au5.s14.g5362.t1.
- Acetyl-CoA + Tetradecanoyl-CoA (n-C14:0CoA) -> 3-Oxohexadecanoyl-CoA + CoA in the mitochondria. acetyl-CoA C-acyltransferase (C16:0) (EC 2.3.1.155, 2.3.1.16, 2.3.1.9), encoded by CRv4_Au5.s17.g7516.t1.
- 3-Oxohexadecanoyl-CoA + H+ + NADH <-> (S)-3-Hydroxyhexadecanoyl-CoA + NAD+ in the mitochondria. 3-hydroxyacyl-CoA dehydrogenase (C16:0) (EC 1.1.1.211, 1.1.1.35), encoded by CRv4_Au5.s16.g6952.t1 or CRv4_Au5.s17.g7577.t1 or CRv4_Au5.s6.g13556.t1 or CRv4_Au5.s6.g13557.t1.
- (S)-3-Hydroxyhexadecanoyl-CoA <-> H2O + trans-Hexadec-2-enoyl-CoA in the mitochondria. enoyl-CoA hydratase (C16:0) (EC 4.2.1.17, 4.2.1.74), encoded by CRv4_Au5.s10.g896.t1.
- H+ + trans-Hexadec-2-enoyl-CoA + NADPH -> NADP+ + Palmitoyl-CoA (n-C16:0CoA) in the mitochondria. trans-2-enoyl-CoA reductase (NADPH) (C16:0) (EC 1.3.1.38, 1.3.1.8), encoded by CRv4_Au5.s14.g5362.t1.